Curated chemical-gene interactions, Comparative Toxicogenomics Database (part 2 of 2)
Organism: Rattus norvegicus

- [Ampicillin co-treated with Neomycin co-treated with Gentamicins co-treated with Metronidazole co-treated with the compound] results in decreased expression of RALB protein (PMID 30545405)
- [Ampicillin co-treated with Neomycin co-treated with Gentamicins co-treated with Metronidazole co-treated with the compound] results in increased expression of RAN protein (PMID 30545405)
- [Ampicillin co-treated with Neomycin co-treated with Gentamicins co-treated with Metronidazole co-treated with the compound] results in decreased expression of RIDA protein (PMID 30545405)
- [Ampicillin co-treated with Neomycin co-treated with Gentamicins co-treated with Metronidazole co-treated with the compound] results in increased expression of RPL30 protein (PMID 30545405)
- [Ampicillin co-treated with Neomycin co-treated with Gentamicins co-treated with Metronidazole co-treated with the compound] results in increased expression of RPN2 protein (PMID 30545405)
- [Ampicillin co-treated with Neomycin co-treated with Gentamicins co-treated with Metronidazole co-treated with the compound] results in increased expression of RPS23 protein (PMID 30545405)
- [Ampicillin co-treated with Neomycin co-treated with Gentamicins co-treated with Metronidazole co-treated with the compound] results in increased expression of RPS27L protein (PMID 30545405)
- [Ampicillin co-treated with Neomycin co-treated with Gentamicins co-treated with Metronidazole co-treated with the compound] results in decreased expression of RT1-DMB protein (PMID 30545405)
- [Ampicillin co-treated with Neomycin co-treated with Gentamicins co-treated with Metronidazole co-treated with the compound] results in increased expression of S100A10 protein (PMID 30545405)
- [Ampicillin co-treated with Neomycin co-treated with Gentamicins co-treated with Metronidazole co-treated with the compound] results in increased expression of S100A11 protein (PMID 30545405)
- [Ampicillin co-treated with Neomycin co-treated with Gentamicins co-treated with Metronidazole co-treated with the compound] results in decreased expression of SCARB2 protein (PMID 30545405)
- [Ampicillin co-treated with Neomycin co-treated with Gentamicins co-treated with Metronidazole co-treated with the compound] results in increased expression of SERPINB6 protein (PMID 30545405)
- [Ampicillin co-treated with Neomycin co-treated with Gentamicins co-treated with Metronidazole co-treated with the compound] results in increased expression of SHMT2 protein (PMID 30545405)
- JBP 485 inhibits the reaction [the compound results in decreased expression of SLC22A2 mRNA] (PMID 29964132)
- JBP 485 inhibits the reaction [the compound results in decreased expression of SLC22A2 protein] (PMID 29964132)
- JBP 485 inhibits the reaction [the compound results in decreased expression of SLC22A6 mRNA] (PMID 29964132)
- JBP 485 inhibits the reaction [the compound results in decreased expression of SLC22A6 protein] (PMID 29964132)
- JBP 485 inhibits the reaction [the compound results in decreased expression of SLC22A8 mRNA] (PMID 29964132)
- JBP 485 inhibits the reaction [the compound results in decreased expression of SLC22A8 protein] (PMID 29964132)
- [Ampicillin co-treated with Neomycin co-treated with Gentamicins co-treated with Metronidazole co-treated with the compound] results in increased expression of SLC3A1 protein (PMID 30545405)
- [Ampicillin co-treated with Neomycin co-treated with Gentamicins co-treated with Metronidazole co-treated with the compound] results in increased expression of SMPD2 protein (PMID 30545405)
- [Ampicillin co-treated with Neomycin co-treated with Gentamicins co-treated with Metronidazole co-treated with the compound] results in increased expression of TARS1 protein (PMID 30545405)
- [Ampicillin co-treated with Neomycin co-treated with Gentamicins co-treated with Metronidazole co-treated with the compound] results in increased expression of TM9SF2 protein (PMID 30545405)
- [Ampicillin co-treated with Neomycin co-treated with Gentamicins co-treated with Metronidazole co-treated with the compound] results in increased expression of TMED10 protein (PMID 30545405)
- sinapinic acid inhibits the reaction [the compound results in increased expression of TP53 mRNA] (PMID 39059777)
- [Ampicillin co-treated with Neomycin co-treated with Gentamicins co-treated with Metronidazole co-treated with the compound] results in increased expression of TUBAL3 protein (PMID 30545405)
- [Ampicillin co-treated with Neomycin co-treated with Gentamicins co-treated with Metronidazole co-treated with the compound] results in increased expression of TWF1 protein (PMID 30545405)
- [Ampicillin co-treated with Neomycin co-treated with Gentamicins co-treated with Metronidazole co-treated with the compound] results in increased expression of TXNDC5 protein (PMID 30545405)
- [Ampicillin co-treated with Neomycin co-treated with Gentamicins co-treated with Metronidazole co-treated with the compound] results in increased expression of UQCRC1 protein (PMID 30545405)
- [Ampicillin co-treated with Neomycin co-treated with Gentamicins co-treated with Metronidazole co-treated with the compound] results in increased expression of UQCRFS1 protein (PMID 30545405)
- [Ampicillin co-treated with Neomycin co-treated with Gentamicins co-treated with Metronidazole co-treated with the compound] results in increased expression of UQCRH protein (PMID 30545405)

Effects on cell and tissue processes:
- the compound results in decreased alditol:NADP+ 1-oxidoreductase activity, in Lung (PMID 31454121)
- the compound results in decreased alditol:NADP+ 1-oxidoreductase activity, in Testis (PMID 31454121)
- the compound results in increased alditol:NADP+ 1-oxidoreductase activity, in Kidney (PMID 31454121)
- zingerone inhibits the reaction [the compound results in decreased alditol:NADP+ 1-oxidoreductase activity], in Lung (PMID 31454121)
- zingerone inhibits the reaction [the compound results in increased alditol:NADP+ 1-oxidoreductase activity], in Kidney (PMID 31454121)
- zingerone promotes the reaction [the compound results in decreased alditol:NADP+ 1-oxidoreductase activity], in Testis (PMID 31454121)
- sinapinic acid inhibits the reaction [the compound results in increased apoptotic chromosome condensation], in Testis (PMID 39059777)
- the compound results in increased apoptotic chromosome condensation, in Testis (PMID 39059777)
- JBP 485 inhibits the reaction [the compound results in increased apoptotic process], in Kidney (PMID 29964132)
- the compound results in increased apoptotic process, in Kidney (PMID 29964132)
- the compound affects bile acid metabolic process, in Portal System, Plasma (PMID 35584729)
- [the compound affects bile acid metabolic process] which results in decreased abundance of Cholic Acid, in Portal System, Plasma (PMID 35584729)
- [the compound co-treated with Cholic Acid] affects bile acid metabolic process, in Feces (PMID 35584729)
- [[the compound co-treated with Cholic Acid] affects bile acid metabolic process] which results in increased abundance of Cholic Acid, in Feces (PMID 35584729)
- the compound inhibits the reaction [Cholic Acid affects bile acid metabolic process], in Feces (PMID 35584729)
- the compound inhibits the reaction [Cholic Acid affects bile acid metabolic process], in Ileum, Gastrointestinal Contents (PMID 35584729)
- the compound inhibits the reaction [Cholic Acid affects bile acid metabolic process], in Cecum, Gastrointestinal Contents (PMID 35584729)
- the compound inhibits the reaction [Cholic Acid affects bile acid metabolic process], in Portal System, Plasma (PMID 35584729)
- the compound inhibits the reaction [[Cholic Acid affects bile acid metabolic process] which results in increased abundance of Deoxycholic Acid], in Feces (PMID 35584729)
- the compound inhibits the reaction [[Cholic Acid affects bile acid metabolic process] which results in increased abundance of Deoxycholic Acid], in Cecum, Gastrointestinal Contents (PMID 35584729)
- the compound inhibits the reaction [[Cholic Acid affects bile acid metabolic process] which results in increased abundance of Taurodeoxycholic Acid], in Ileum, Gastrointestinal Contents (PMID 35584729)
- the compound inhibits the reaction [[Cholic Acid affects bile acid metabolic process] which results in increased abundance of Taurodeoxycholic Acid], in Portal System, Plasma (PMID 35584729)
- the compound inhibits the reaction [[Cholic Acid affects bile acid metabolic process] which results in increased abundance of ursocholic acid], in Cecum, Gastrointestinal Contents (PMID 35584729)
- the compound results in decreased carbonate dehydratase activity, in Liver (PMID 31454121)
- the compound results in decreased carbonate dehydratase activity, in Kidney (PMID 31454121)
- the compound results in decreased carbonate dehydratase activity, in Testis (PMID 31454121)
- the compound results in decreased carbonate dehydratase activity, in Lung (PMID 31454121)
- zingerone affects the reaction [the compound results in decreased carbonate dehydratase activity], in Kidney (PMID 31454121)
- zingerone affects the reaction [the compound results in decreased carbonate dehydratase activity], in Lung (PMID 31454121)
- zingerone inhibits the reaction [the compound results in decreased carbonate dehydratase activity], in Liver (PMID 31454121)
- zingerone promotes the reaction [the compound results in decreased carbonate dehydratase activity], in Testis (PMID 31454121)
- JBP 485 inhibits the reaction [the compound affects creatinine metabolic process], in Plasma (PMID 29964132)
- the compound affects creatinine metabolic process, in Plasma (PMID 29964132)
- JBP 485 inhibits the reaction [[the compound results in decreased excretion] which results in increased abundance of Indican], in Kidney (PMID 29964132)
- the compound results in decreased excretion, in Kidney (PMID 29964132)
- [the compound results in decreased excretion] which results in increased abundance of Indican, in Kidney (PMID 29964132)
- sinapinic acid inhibits the reaction [[the compound affects glutathione metabolic process] which results in decreased abundance of Glutathione], in Testis (PMID 39059777)
- the compound affects glutathione metabolic process, in Testis (PMID 39059777)
- [the compound affects glutathione metabolic process] which results in decreased abundance of Glutathione, in Testis (PMID 39059777)
- sinapinic acid inhibits the reaction [the compound results in decreased glutathione peroxidase activity], in Testis (PMID 39059777)
- the compound results in decreased glutathione peroxidase activity, in Testis (PMID 39059777)
- [Ampicillin co-treated with Neomycin co-treated with Gentamicins co-treated with Metronidazole co-treated with the compound] affects host-mediated regulation of intestinal microbiota composition, in Intestines (PMID 30545405)
- [[Ampicillin co-treated with Neomycin co-treated with Gentamicins co-treated with Metronidazole co-treated with the compound] affects host-mediated regulation of intestinal microbiota composition] which results in increased positive regulation of intestinal absorption, in Intestines (PMID 30545405)
- the compound results in decreased hydrolase activity, acting on glycosyl bonds, in Liver (PMID 31454121)
- the compound results in decreased hydrolase activity, acting on glycosyl bonds, in Kidney (PMID 31454121)
- the compound results in decreased hydrolase activity, acting on glycosyl bonds, in Lung (PMID 31454121)
- the compound results in decreased hydrolase activity, acting on glycosyl bonds, in Testis (PMID 31454121)
- zingerone affects the reaction [the compound results in decreased hydrolase activity, acting on glycosyl bonds], in Kidney (PMID 31454121)
- zingerone affects the reaction [the compound results in decreased hydrolase activity, acting on glycosyl bonds], in Testis (PMID 31454121)
- zingerone promotes the reaction [the compound results in decreased hydrolase activity, acting on glycosyl bonds], in Liver (PMID 31454121)
- zingerone promotes the reaction [the compound results in decreased hydrolase activity, acting on glycosyl bonds], in Lung (PMID 31454121)
- JBP 485 inhibits the reaction [the compound results in increased leukocyte migration involved in inflammatory response], in Kidney Tubules, Proximal (PMID 29964132)
- the compound results in increased leukocyte migration involved in inflammatory response, in Kidney Tubules, Proximal (PMID 29964132)
- JBP 485 inhibits the reaction [the compound results in increased lipid catabolic process], in Kidney Cortex (PMID 29964132)
- the compound results in increased lipid catabolic process, in Kidney Cortex (PMID 29964132)
- sinapinic acid inhibits the reaction [[the compound results in increased lipid oxidation] which results in increased abundance of Malondialdehyde], in Testis (PMID 39059777)
- the compound results in increased lipid oxidation, in Testis (PMID 39059777)
- [the compound results in increased lipid oxidation] which results in increased abundance of Malondialdehyde, in Testis (PMID 39059777)
- [Ampicillin co-treated with Neomycin co-treated with Gentamicins co-treated with Metronidazole co-treated with the compound] results in increased positive regulation of intestinal absorption, in Intestines (PMID 30545405)
- [[Ampicillin co-treated with Neomycin co-treated with Gentamicins co-treated with Metronidazole co-treated with the compound] results in increased positive regulation of intestinal absorption] which results in increased uptake of ametryne, in Intestines (PMID 30545405)
- [[Ampicillin co-treated with Neomycin co-treated with Gentamicins co-treated with Metronidazole co-treated with the compound] results in increased positive regulation of intestinal absorption] which results in increased uptake of Atrazine, in Intestines (PMID 30545405)
- [[Ampicillin co-treated with Neomycin co-treated with Gentamicins co-treated with Metronidazole co-treated with the compound] results in increased positive regulation of intestinal absorption] which results in increased uptake of metribuzin, in Intestines (PMID 30545405)
- [[Ampicillin co-treated with Neomycin co-treated with Gentamicins co-treated with Metronidazole co-treated with the compound] results in increased positive regulation of intestinal absorption] which results in increased uptake of Simazine, in Intestines (PMID 30545405)
- [[Ampicillin co-treated with Neomycin co-treated with Gentamicins co-treated with Metronidazole co-treated with the compound] results in increased positive regulation of intestinal absorption] which results in increased uptake of terbutylazine, in Intestines (PMID 30545405)
- sinapinic acid inhibits the reaction [the compound results in decreased spermatogenesis], in Testis (PMID 39059777)
- the compound results in decreased spermatogenesis, in Testis (PMID 39059777)
- sinapinic acid inhibits the reaction [the compound results in decreased sperm motility], in Testis (PMID 39059777)
- the compound results in decreased sperm motility, in Testis (PMID 39059777)
- sinapinic acid inhibits the reaction [the compound results in decreased superoxide dismutase activity], in Testis (PMID 39059777)
- the compound results in decreased superoxide dismutase activity, in Testis (PMID 39059777)

Compound: Vancomycin (MeSH D014640)
